Pathway figure: Proposed biosynthetic pathway for nudicaulin biosynthesis
Paper: Decoding Biosynthetic Pathways in Plants by Pulse-Chase Strategies Using 13CO2 as a Universal Tracer . Adelbert Bacher, et al. Metabolites. 2016 Sep;6(3):21. PMC5041120, F18

Caption: Proposed biosynthetic pathway for nudicaulin biosynthesis [].
